# Mce2R regulon

Organism: Mycobacterium abscessus ATCC 19977
Source: RegPrecise 3
Regulator type: Transcription factor
Size: 2 genes in 1 operons
Method: comparative genomics reconstruction; positions are relative to the first gene's start codon

Regulated operons:
Operon mce2R-fah
  Site: TAAATTGGTCAGACCACTAGA at -52 (score 5.9)
  mce2R (MAB_3018): Putative transcriptional regulator, GntR family
  fah (MAB_3019): Fatty acid hydroxylase FAH1P

Biological process: Fatty acid metabolism
Regulator family: GntR/Others
Regulator locus tag: MAB_3018
Regulog: Mce2R - Mycobacteriaceae
